Pathway: pyridoxal 5'-phosphate biosynthesis
Organism: Thermobifida fusca (strain YX)

Class: Cofactor biosynthesis

Member: Pyridoxal 5'-phosphate synthase subunit PdxT, gene pdxT (Tfu_2097), UniProt Q47N39, EC 4.3.3.6, 3.5.1.2
  aldehydo-D-ribose 5-phosphate + D-glyceraldehyde 3-phosphate + L-glutamine = pyridoxal 5'-phosphate + L-glutamate + phosphate + 3 H2O + H(+) [RHEA:31507]
  L-glutamine + H2O = L-glutamate + NH4(+) [RHEA:15889]
  Evidence for the pathway: by sequence model
